Deoxy-5-methylcytidylate
KEGG compound C03495
Also called: 5-Methyldeoxycytidine 5'-phosphate

[Properties]
Formula: C10H16N3O7P
Exact mass: 321.0726
Mol weight: 321.22

[Reactions]
5,10-Methylenetetrahydrofolate + dCMP <=> Dihydrofolate + Deoxy-5-methylcytidylate (R01670, EC 2.1.1.54)
ATP + Deoxy-5-methylcytidylate <=> ADP + 5-Methyldeoxycytidine diphosphate (R04235, EC 2.7.4.19)

[Cross-references]
PubChem: 6307
ChEBI: 16764
PDB-CCD: 5CM[PDBj] U48[PDBj]
NIKKAJI: J191.991A
